Organism: Homo sapiens

Regulation collected from pathway and interaction resources:
MYC (Myc proto-oncogene protein) activates [this gene product] [SPIKE; PMID 17093053]
HIF1A (Hypoxia-inducible factor 1-alpha) regulates transcription of [this gene product] [HTRIdb; PMID 19828020]
hsa-miR-16 targets the mRNA of [this gene product] [miRTarBase, miRecords; PMID 19250063]
hsa-miR-223-3p targets the mRNA of [this gene product] [miRTarBase; PMID 23953883]
Binding partners, no direction known: FXR2 [HINT, IntAct; PMID 35271311, 21653829]; WBP4 [DOMINO, SPIKE; PMID 16055720]

Intercellular roles and location: intracellular

Target: CAPRIN1
Identifier: Q14444
Protein name: Caprin-1